Organism: Homo sapiens

## Subunits
Serine/threonine-protein kinase B-raf (BRAF, UniProt P15056), EC 2.7.11.1. Involved in the transduction of mitogenic signals from the cell membrane to the nucleus. May play a role in the postsynaptic responses of hippocampal neuron
Connector enhancer of kinase suppressor of ras 1 (CNKSR1, UniProt Q969H4). May function as an adapter protein or regulator of Ras signaling pathways.

Enzyme or complex: BRAF-CNK1 complex, not RAS stimulated